Butyrate-induced histone acetylation
Bos taurus pathway, WikiPathways WP3249
This pathway was inferred from Homo sapiens pathway WP2366 with a 66.0% conversion rate.
Classified as: classic metabolic pathway

Metabolism of butyrate is suggested to be an energy source for histone acetylation.

How the pathway is wired (the order is not curated; it follows the arrows of the diagram):
1. Butyrate => Butyrate
2. Butyrate => Butyrate [mitochondria]
3. Butyrate -> Acetylated Histone [nucleus]
4. Butyrate [mitochondria] => Acetyl CoA [mitochondria]
5. Acetyl CoA [mitochondria] => Citrate [mitochondria]
6. Citrate [mitochondria] <=> Citrate
7. Citrate => Acetyl CoA
8. Acetyl CoA -> [Lipid biosynthesis]
9. Acetyl CoA -> Acetylated Histone [nucleus]
10. Glucose -> AKT1
11. AKT1 -> ACLY
12. Butyrate -| HDACs (PMID 12840228)

Members (2): AKT1, ACLY

Compounds: Butyrate, Citrate, Acetyl CoA, Glucose

Linked pathways: Lipid biosynthesis; TCA cycle
Diagram labels: Beta oxidation
References:
- Donohoe DR et al. (2012) The Warburg Effect Dictates the Mechanism of Butyrate-Mediated Histone Acetylation and Cell Proliferation. Mol Cell. PMID 23063526
- Davie JR (2003) Inhibition of histone deacetylase activity by butyrate. J Nutr. PMID 12840228